Syndig1l (MGI:MGI:2685107)
Organism: Mus musculus
Type: Gene Ontology causal activity model

Annotated activities:
- Syndig1l has no recorded molecular function [GO_REF:0000015]
- Syndig1l has no recorded biological process [GO_REF:0000015]
Other statements:
- Syndig1l (located in Golgi apparatus) [PMID 16359841]